MNXR198093: Aminomuconate-semialdehyde dehydrogenase

Reaction: NADH (MNXM10) + (2Z,4E)-2-aminomuconate (MNXM1370999) + 2 H(+) (MNXM1) = 2-aminomuconate 6-semialdehyde (MNXM1371250) + NAD(+) (MNXM8) + H2O (WATER)
Mass and charge balanced.
EC numbers: 1.2.1.32 (aminomuconate-semialdehyde dehydrogenase)

The same reaction in each source database:
- BiGG AM6SAD (Aminomuconate-semialdehyde dehydrogenase): 2 H+ + Nicotinamide adenine dinucleotide - reduced + 2-Aminomuconate = H2O H2O + Nicotinamide adenine dinucleotide + 2-Aminomuconate 6-semialdehyde
- Rhea 14469: 2-aminomuconate 6-semialdehyde + NAD(+) + H2O = (2Z,4E)-2-aminomuconate + NADH + 2 H(+)
- ModelSEED rxn02744 (2-Aminomuconate semialdehyde:NAD+ 6-oxidoreductase; 2-aminomuconate semialdehyde dehydrogenase; 2-aminomuconate-6-semialdehyde:NAD+ 6-oxidoreductase; 2-hydroxymuconate semialdehyde dehydrogenase; 2-hydroxymuconic acid semialdehyde dehydrogenase; 2-hydroxymuconic semialdehyde dehydrogenase; Hypothetical enzyme; R03889; alpha-aminomuconic epsilon-semialdehyde dehydrogenase; alpha-hydroxymuconic epsilon-semialdehyde dehydrogenase; aminomuconate-semialdehyde dehydrogenase): H2O + NAD + 2-Aminomuconate semialdehyde = NADH + 2 H+ + o-Aminomuconate
- VMH r0645: Water + Nicotinamide adenine dinucleotide + 2-aminomuconate 6-semialdehyde(1-) => 2 h + Nicotinamide adenine dinucleotide - reduced + 2-aminomuconate(2-)
